Pentose phosphate pathway in Shigella boydii

Class: Carbohydrate degradation

Sub-pathway: D-ribulose 5-phosphate from D-glucose 6-phosphate (oxidative stage)
Step 3 of 3: 6-phosphogluconate dehydrogenase, decarboxylating, gene gnd, UniProt P41578, EC 1.1.1.44
  6-phospho-D-gluconate + NADP(+) = D-ribulose 5-phosphate + CO2 + NADPH [RHEA:10116]
  Evidence for the pathway: by similarity
